XMP biosynthesis via salvage pathway in Streptococcus pneumoniae (strain Hungary19A-6)

Class: Purine metabolism

Sub-pathway: XMP from xanthine
Step 1 of 1: Xanthine phosphoribosyltransferase, gene xpt (SPH_1962), UniProt B1I857, EC 2.4.2.22
  XMP + diphosphate = xanthine + 5-phospho-alpha-D-ribose 1-diphosphate [RHEA:10800]
  Location: Cytoplasm
  Function: Converts the preformed base xanthine, a product of nucleic acid breakdown, to xanthosine 5'-monophosphate (XMP), so it can be reused for RNA or DNA synthesis.
  Evidence for the pathway: by sequence model
